S-adenosyl-L-methionine:erythromycin-D 3''-O-methyltransferase
KEGG reaction R05532

Equation
S-Adenosyl-L-methionine + Erythromycin D <=> S-Adenosyl-L-homocysteine + Erythromycin B

Compounds
* S-Adenosyl-L-methionine (C00019, C15H22N6O5S)
* S-Adenosyl-L-homocysteine (C00021, C14H20N6O5S)
* Erythromycin D (C06633, C36H65NO12)
* Erythromycin B (C06653, C37H67NO12)

Substrate-product pairs
* S-Adenosyl-L-methionine / S-Adenosyl-L-homocysteine (RC00003)
* Erythromycin D / Erythromycin B (RC01324)

Pathways
* Biosynthesis of 12-, 14- and 16-membered macrolides (map00522)
* Metabolic pathways (map01100)
* Biosynthesis of secondary metabolites (map01110)

Modules
* Erythromycin biosynthesis, propanoyl-CoA + methylmalonyl-CoA => deoxyerythronolide B => erythromycin A/B (M00774)

Enzymes
* erythromycin 3''-O-methyltransferase (EC 2.1.1.254)

Orthologs
* erythromycin 3''-O-methyltransferase (eryG, K14369)

Comment
* EryG: O-methyl transferase

Cross-references
* RHEA: 32654

References
* Summers RG et al. Sequencing and mutagenesis of genes from the erythromycin biosynthetic gene cluster of Saccharopolyspora erythraea that are involved in L-mycarose and D-desosamine production. Microbiology 143:3251-62 (1997) PMID:9353926
* Haydock SF et al. Cloning and sequence analysis of genes involved in erythromycin biosynthesis in Saccharopolyspora erythraea: sequence similarities between EryG and a family of S-adenosylmethionine-dependent methyltransferases. Mol Gen Genet 230:120-8 (1991) PMID:1840640
